MNXR177462: RXN-9319.c

Reaction: harmol (MNXM11748) = harmalol (MNXM8697)
Not balanced or not checked.
Compounds:
- harmol (MNXM11748; chebi:192558), C12H10N2O, charge 0, SMILES CC1=C2NC3=C(C=CC(O)=C3)C2=CC=N1
- harmalol (MNXM8697; chebi:27943), C12H12N2O, charge 0, SMILES CC1=NCCC2=C1NC1=C2C=CC(O)=C1

The same reaction in each source database:
- ModelSEED rxn25501 (RXN-9319.c): Harmalol = 3 H+ + harmol
